Organism: Homo sapiens

Steps (the source gives no order; links and order are inferred where one step's product is used by another):

(1) Complex assembly
Inputs: histone acetyltransferase (CREBBP) + Mutant Huntingtin (HTT)
Outputs: CBP/Mutant Huntingtin
Compartment: nucleus
Where:
  CBP/Mutant Huntingtin = complex of Mutant Huntingtin (HTT), histone acetyltransferase (CREBBP)
Followed by: step 2

(2) Transport
Inputs: CBP/Mutant Huntingtin [nucleus]
Outputs: CBP/Mutant Huntingtin [cytoplasm]

(3) Complex assembly
Inputs: 2 CREB (CREB1) + histone acetyltransferase (CREBBP)
Outputs: CBP/CREB/CREB
Compartment: nucleus
Where:
  CBP/CREB/CREB = complex of 2 CREB (CREB1), histone acetyltransferase (CREBBP)
Followed by: histone acetylation

Members (4): CREB1, CREBBP, HDAC1, HTT

These steps make up the pathway: inhibition of huntingtons disease neurodegeneration by histone deacetylase inhibitors
BioCarta (as imported by the Pathway Interaction Database) huntingtonpathway

Outcomes:
- histone acetylation: activators (+): CBP/CREB/CREB
- histone deacetylation: inhibited by: Na butyrate
- histone deacetylation: inhibited by: Trichostatin
- histone deacetylation: activators (+): HDAC (HDAC1)
- histone deacetylation: inhibited by: Suberoylanilide hydroxamic acid